Lin28a: innate immunity interactions
Curated in InnateDB. Organism: Mus musculus.

Sox2 physically associates with Lin28a gene (physical association; Lin28a DNA). chromatin immunoprecipitation assay, squamous epithelial cell, squamous cell carcinoma cell, PMID 24909994